CFTR: innate immunity interactions
Curated in InnateDB. Organism: Homo sapiens.

- ANXA5 interacts with CFTR (physical association). coimmunoprecipitation, epithelial cell of lung, lung adenocarcinoma cell line, PMID 18773956
- CDX2 interacts with CFTR (physical association). electrophoretic mobility supershift assay, epithelial cell, colorectal adenocarcinoma cell line, PMID 19782160
- CFTR interacts with ADRB2 (physical association). coimmunoprecipitation, epithelial cell of lung, lung adenocarcinoma cell line, PMID 12502786
- CFTR interacts with Amfr (physical association). anti tag coimmunoprecipitation, epithelial cell, embryonic kidney cell line, PMID 18216283
- CFTR interacts with CUX2 (physical association). electrophoretic mobility supershift assay, monocyte, histiocytic lymphoma cell, PMID 10075672
- CFTR interacts with FLNA (physical association). coimmunoprecipitation, epithelial cell of lung, lung adenocarcinoma cell line, PMID 17235394
- CFTR interacts with HNF1A (physical association). unspecified method, PMID 14656222; electrophoretic mobility supershift assay, epithelial cell, colorectal adenocarcinoma cell line, PMID 19782160; chromatin immunoprecipitation assays, epithelial cell of pancreas, pancreatic adenocarcinoma cell line, PMID 19782160
- CFTR interacts with NFE2L2 (transcriptional regulation; CFTR dna). chromatin immunoprecipitation assay, epithelial cell, bronchial epithelial cell line, PMID 20309604
- CFTR interacts with NFYC (physical association). electrophoretic mobility supershift assay, epithelial cell of pancreas, pancreatic ductal carcinoma cell, PMID 10075672
- CFTR interacts with PBX1 (physical association). electrophoretic mobility supershift assay, epithelial cell, colorectal adenocarcinoma cell line, PMID 19782160; chromatin immunoprecipitation assays, epithelial cell of pancreas, pancreatic adenocarcinoma cell line, PMID 19782160
- CFTR interacts with POU2F1 (physical association). electrophoretic mobility supershift assay, epithelial cell, colorectal adenocarcinoma cell line, PMID 17696881
- CFTR interacts with RAB4A (physical association). coimmunoprecipitation, epithelial cell, colonic adenocarcinoma cell line, PMID 16413502
- CFTR interacts with SEC61B (physical association). coimmunoprecipitation, epithelial cell, cervical cancer cell line, PMID 9792704
- CFTR interacts with SLC26A9 (physical association). affinity chromatography technology, PMID 19643730
- CFTR interacts with SLC36A1 (physical association). coimmunoprecipitation, epithelial cell, colonic adenocarcinoma cell line, PMID 16002564
- CFTR interacts with SLC9A3R1 (physical association). filter binding, PMID 9671706; affinity chromatography technology, PMID 10852925; affinity chromatography technology, PMID 12403779; affinity chromatography technology, PMID 9613608; x-ray crystallography, PMID 11304524; affinity chromatography technology, PMID 17110338
- CFTR interacts with SRF (physical association). electrophoretic mobility supershift assay, epithelial cell of lung, lung adenocarcinoma cell line, PMID 16170155; chromatin immunoprecipitation assays, epithelial cell, bronchial epithelial cell, PMID 16170155
- CFTR interacts with Slc26a3 (physical association). anti tag coimmunoprecipitation, epithelial cell, embryonic kidney cell line, PMID 15048129
- CFTR interacts with TIA1 (physical association). nucleic acid uv cross-linking assay, epithelial cell, cervical cancer cell line, PMID 14966131
- CFTR interacts with VAMP8 (physical association). affinity chromatography technology, epithelial cell, ovary cell line, PMID 18570918
- CFTR physically interacts with GOPC (physical interaction). pull down, PMID 17158866; peptide array, PMID 18754678; fluorescence polarization spectroscopy, PMID 18754678; nuclear magnetic resonance, PMID 16331976; pull down, PMID 12471024; two hybrid, PMID 11707463
- CFTR physically interacts with SLC9A3R1 (physical interaction). filter binding, PMID 9671706; fluorescence polarization spectroscopy, PMID 18754678; isothermal titration calorimetry, PMID 18754678; surface plasmon resonance, PMID 18754678; pull down, PMID 12471024; pull down, PMID 9677412; pull down, PMID 9671706; pull down, PMID 12403779; unspecified method, PMID 9677412; pull down, PMID 12615054; pull down, PMID 9613608; surface plasmon resonance, PMID 19446522; surface plasmon resonance, PMID 17244609; coimmunoprecipitation, PMID 12621035
- COPS5 interacts with CFTR (physical association). coimmunoprecipitation, epithelial cell, colonic adenocarcinoma cell line, PMID 18267124; two hybrid, PMID 18267124
- CTCF interacts with CFTR (physical association). unspecified method, PMID 19129223; electrophoretic mobility supershift assay, epithelial cell, colorectal adenocarcinoma cell line, PMID 17696881; chromatin immunoprecipitation assays, epithelial cell, colorectal adenocarcinoma cell line, PMID 17696881
- Complex of 3 interactors (physical association). electrophoretic mobility supershift assay, epithelial cell, colorectal adenocarcinoma cell line, PMID 17696881
- MYO5B interacts with CFTR (physical association). coimmunoprecipitation, epithelial cell of lung, lung adenocarcinoma cell line, PMID 17462998
- NEDD4 interacts with CFTR (physical association). coimmunoprecipitation, epithelial cell of pancreas, pancreatic ductal adenocarcinoma cell, PMID 19617352; affinity chromatography technology, PMID 19617352
- PTBP1 interacts with CFTR (physical association). nucleic acid uv cross-linking assay, epithelial cell, cervical cancer cell line, PMID 14966131
- RAB11A interacts with CFTR (physical association). coimmunoprecipitation, epithelial cell of lung, lung adenocarcinoma cell line, PMID 17462998; affinity chromatography technology, PMID 19398555
- RAB27A interacts with CFTR (physical association). coimmunoprecipitation, epithelial cell, colonic adenocarcinoma cell line, PMID 16762324
- SLC26A3 interacts with CFTR (physical association). coimmunoprecipitation, epithelial cell, colonic adenocarcinoma cell line, PMID 16002564
- SLC4A7 interacts with CFTR (physical association). coimmunoprecipitation, epithelial cell, embryonic kidney cell line, PMID 12403779
- SLC9A3R2 physically interacts with CFTR (physical interaction). enzyme linked immunosorbent assay, PMID 12369822; fluorescence polarization spectroscopy, PMID 18754678; pull down, PMID 10893422; pull down, PMID 12369822
- STX8 interacts with CFTR (physical association). coimmunoprecipitation, epithelial cell, colonic adenocarcinoma cell line, PMID 15039462
- VTI1B interacts with CFTR (physical association). affinity chromatography technology, epithelial cell, ovary cell line, PMID 18570918
- YY1 interacts with CFTR (transcriptional regulation; CFTR dna). chromatin immunoprecipitation assay, epithelial cell, bronchial epithelial cell line, PMID 20309604